Transcription factor: HOXC8 (homeobox C8)
Organism: Homo sapiens
Source: CollecTRI
Content: signed transcription factor to target gene interactions collected from curated and text-mined resources

Activated targets (1):
- PCNA (proliferating cell nuclear antigen): ExTRI, GEREDB; PMID 20097160

Repressed targets (3):
- AR (androgen receptor): ExTRI, GEREDB; PMID 14522913, 21047772
- SMAD6 (SMAD family member 6): ExTRI, GEREDB; PMID 20016939
- NKD2 (NKD inhibitor of Wnt signaling pathway 2): ExTRI, NTNU curated; PMID 17094106

Targets with no sign in the literature, counted as activated by default (11):
- BMP2 (bone morphogenetic protein 2): ExTRI; PMID 19214787
- DST (dystonin): GEREDB; PMID 10504454
- HOXC8 (homeobox C8): ExTRI; PMID 12917291, 19071237, 21077158, 21773674
- HOXD4 (homeobox D4): ExTRI; PMID 19071237
- LLGL1 (LLGL scribble cell polarity complex component 1): ExTRI; PMID 21773674
- NCAM1 (neural cell adhesion molecule 1): GEREDB; PMID 8754282
- SLC11A1 (solute carrier family 11 member 1): ExTRI; PMID 20161795
- SMAD1 (SMAD family member 1): ExTRI; PMID 10224145
- SPP1 (secreted phosphoprotein 1): ExTRI; PMID 10625647
- TNFRSF11B (TNF receptor superfamily member 11b): TRRUST; PMID 11139569
- TTF1 (transcription termination factor 1): ExTRI; PMID 7913891
